MNXR95280: Acn13acngalgbside hs intracellular transport

Reaction: Sialyl (1,3) sialyl (2,6) galactosylgloboside (homo sapiens) (MNXM9107) [side 1] = Sialyl (1,3) sialyl (2,6) galactosylgloboside (homo sapiens) (MNXM9107) [side 2]
Mass and charge balanced. Transport between compartments.

The same reaction in each source database:
- BiGG ACN13ACNGALGBSIDEte: Sialyl (1,3) sialyl (2,6) galactosylgloboside (homo sapiens) [extracellular] = Sialyl (1,3) sialyl (2,6) galactosylgloboside (homo sapiens) [cytosol]
- BiGG ACN13ACNGALGBSIDEtg (Acn13acngalgbside hs intracellular transport): Sialyl (1,3) sialyl (2,6) galactosylgloboside (homo sapiens) [Golgi] = Sialyl (1,3) sialyl (2,6) galactosylgloboside (homo sapiens) [cytosol]
- BiGG EX_acn13acngalgbside_hs_e (Sialyl (1,3) sialyl (2,6) galactosylgloboside (homo sapiens) exchange): Sialyl (1,3) sialyl (2,6) galactosylgloboside (homo sapiens) [model boundary] = Sialyl (1,3) sialyl (2,6) galactosylgloboside (homo sapiens) [extracellular]
